Organism: Mus musculus
Source: CORUM 5.0

Subunits:
- Arhgef7
- Git1
- Scrib

Complex: Scrib-Git1-Arhgef7 complex